RNASE-III-MRNA-PROCESSING-SUBSTRATE (cpd28050) in ModelSEED biochemistry

Synonyms: RNase III mRNA processing substrate

MetaCyc RNASE-III-MRNA-PROCESSING-SUBSTRATE

Consumed in:
- RNASE-III-MRNA-PROCESSING-SUBSTRATE <=> RNASE-III-PROCESSING-PRODUCT-MRNA + 2 ssRNAs (rxn17831, EC 3.1.26.3)
- 2 H2O + RNASE-III-MRNA-PROCESSING-SUBSTRATE <=> RNASE-III-PROCESSING-PRODUCT-MRNA + 2 mRNA-Fragments (rxn45417, EC 3.1.26.3)